Pathway figure: Cytokine production by MAPK pathways
Paper: 壽The heat shock response and cytoprotection of the intestinal epithelium. Joshua J. Malago, et al. Cell Stress Chaperones. 2002 Apr;7(2):191-199. PMC514817, F2
Text mining of the figure suggests these Homo sapiens genes: GCK, CDC42, ELK1, SRF, JUN

Caption: Cytokine production by MAPK pathways. Various inflammatory agents and stress stimuli activate MAPK pathways and their subsequent substrates leading to transcriptional activation of genes coding for cytokines. This activation is followed by production of an array of inflammatory cytokines. See text for details and Table 1 for summarized specific pathway stimulation and respective cytokine production
